Diphthamide biosynthetic pathway
The asymmetric function of Dph1-Dph2 heterodimer in diphthamide biosynthesis. Min Dong, et al. J Biol Inorg Chem. ;24(6):777-782. PMC6893874, F1

Text mining of the figure suggests these Homo sapiens genes: DPH7, DPH5, DPH2, DPH6
